Organism: Homo sapiens
Source: PhosphoSitePlus disease-associated sites

Proteins with increased modification (2):
- ATM (ATM serine/threonine kinase): S1981-p increased; PMID 15846060
- H2AX (H2A.X variant histone): S139-p increased; PMID 15846060

Disease: testicular cancer
